Curated lipid reactions of one Homo sapiens enzyme (SwissLipids):

1. ATP + 1,2-diacyl-sn-glycero-3-phospho-1D-myo-inositol => ADP + 1,2-diacyl-sn-glycero-3-phospho-1D-myo-inositol-4-phosphate + H+ (RHEA:19878)

Together, these records describe PI4KA (Phosphatidylinositol 4-kinase alpha, P42356), Homo sapiens.